CellML model, repository biosimulations/biosimulations-physiome: Guyton Model: non_muscle_O2_delivery

Publication: PMID 4334846

This CellML model has been validated. Due to the differences between procedural code (in this case C-code) and declarative languages (CellML), some aspects of the original model were not able to be encapsulated by the CellML model (such as the damping of variables). This may effect the transient behaviour of the model, however the steady-state behaviour would remain the same. The equations in this file and the steady-state output from the model conform to the results from the MODSIM program.
Arthur Guyton (1919-2003) was an American physiologist who became famous for his 1950s experiments in which he studied the physiology of cardiac output and its relationship with the peripheral circulation. The results of these experiments challenged the conventional wisdom that it was the heart itself that controlled cardiac output. Instead Guyton demonstrated that it was the need of the body tissues for oxygen which was the real regulator of cardiac output. The "Guyton Curves" describe the relationship between right atrial pressures and cardiac output, and they form a foundation for understanding the physiology of circulation.
The Guyton model of fluid, electrolyte, and circulatory regulation is an extensive mathematical model of human circulatory physiology, capable of simulating a variety of experimental conditions, and contains a number of linked subsystems relating to circulation and its neuroendocrine control.
This is a CellML translation of the Guyton model of the regulation of the circulatory system. The complete model consists of separate modules each of which characterise a separate physiological subsystems. The Circulation Dynamics is the primary system, to which other modules/blocks are connected. The other modules characterise the dynamics of the kidney, electrolytes and cell water, thirst and drinking, hormone regulation, autonomic regulation, cardiovascular system etc, and these feedback on the central circulation model. The CellML code in these modules is based on the C code from the programme C-MODSIM created by Dr Jean-Pierre Montani.
The tissues of the body are divided into non-muscle tissues and muscle tissues, and the delivery of oxygen to each one of these is calculated separately. The principal reason for this separation is that during muscle activity, the delivery of oxygen to the muscles increases tremendously and correspondingly affects the blood flow through the muscles. This particular CellML model describes the delivery of oxygen to the non-muscle tissues, and several aspects of local cellular usage of oxygen are also calculated.
There are several publications referring to the Guyton model. One of these papers is cited below:
Circulation: Overall Regulation, A.C. Guyton, T.G. Coleman, and H.J. Granger, 1972, Annual Review of Physiology , 34, 13-44. PubMed ID: 4334846

Component non_muscle_O2_delivery
  values: BFN = 2.79521 L per minute, OVA = 204.497 mL per L, HM = 40.0381, AOM = 1.00002
Component NM_O2_blood_supply
  O2ARTN = OVA * BFN
Component NM_venous_O2_content
  OSV = (O2ARTN - DOB) / (HM * 5.25 * BFN)
  POV = OSV * 57.14
Component O2_consumption_by_NM_tissue
  P1O = {35 if POT > 35; otherwise POT}
  MO2 = AOM * O2M * (1 - (35.0001 - P1O)^3 / 42875)
Component delivery_of_O2_to_NM_tissues
  DOB = (POV - POT) * 12.857 * BFN
Component volume_of_O2_in_NM_tissue
  values: QO2T = 72.2362 mL
  DO2N1 = DOB - MO2
  DO2N = {DO2N1 * 0.1 if QO2 < 6 and DO2N1 < 0; otherwise DO2N1}
  d(QO2T)/dtime = DO2N
  QO2 = {0 if QO2T < 0; otherwise QO2T}
Component pressure_of_O2_in_NM_tissue_cells
  POT = QO2 * 0.48611
Component parameter_values
  values: O2M = 164 mL per minute